Kinase: Wee1 (WEE1 G2 checkpoint kinase)
Species: Rattus norvegicus
Database: PhosphoSitePlus kinase-substrate dataset
Notation: residue and position, then seven residues on each side, with modifiable residues in lower case

Substrates (1):
- Cdk1 (cyclin-dependent kinase 1): Y15 EKIGEGtyGVVyKGR in Pkinase (in vitro, human kinase)
